Organism: Saccharomyces cerevisiae
Source: iPTMnet
Note: the organism is that of the substrates

Substrates (phosphorylation sites) (8):
- ABF1 (DNA-binding protein ABF1): S720 (UniProt); PMID 17330950
- CDC33 (translation initiation factor eIF4E): S15 (UniProt); S2 (UniProt); PMID 15665377, 7592868
- FPR3 (peptidylprolyl isomerase FPR3): S186 (UniProt); Y184 (UniProt); PMID 9148902
- NAP1 (histone chaperone NAP1): S159 (UniProt); S177 (UniProt); S397 (UniProt); PMID 18086883, 17330950
- PUF6 (Puf6p): S31 (UniProt); S34 (UniProt); S35 (UniProt); PMID 18791219, 17330950
- RIO1 (protein kinase RIO1): S402 (UniProt); S403 (UniProt); S409 (UniProt); S416 (UniProt); S417 (UniProt); S419 (UniProt); PMID 17725716
- RPP0 (60S ribosomal protein uL10 RPP0): S302 (UniProt); PMID 17330950
- TOP2 (DNA topoisomerase 2): S1087 (UniProt); S1266 (UniProt); S1269 (UniProt); S1272 (UniProt); S1353 (UniProt); S1356 (UniProt); S1408 (UniProt); S1423 (UniProt); T1086 (UniProt); T1258 (UniProt); PMID 1316274

Enzyme: CK2
